AMP biosynthesis via salvage pathway in Streptococcus mutans serotype c (strain ATCC 700610 / UA159)

Class: Purine metabolism

Sub-pathway: AMP from ADP
Step 1 of 1: Adenylate kinase, gene adk (SMU_2005), UniProt Q8DS33, EC 2.7.4.3
  AMP + ATP = 2 ADP [RHEA:12973]
  Location: Cytoplasm
  Function: Catalyzes the reversible transfer of the terminal phosphate group between ATP and AMP. Plays an important role in cellular energy homeostasis and in adenine nucleotide metabolism.
  Evidence for the pathway: by sequence model

Sub-pathway: AMP from adenine
Step 1 of 1: Adenine phosphoribosyltransferase, gene apt (SMU_1467), UniProt Q8DT95, EC 2.4.2.7
  AMP + diphosphate = 5-phospho-alpha-D-ribose 1-diphosphate + adenine [RHEA:16609]
  Location: Cytoplasm
  Evidence for the pathway: by sequence model
